EC 2.8.1 (BRENDA)
MetaCyc pathways: [2Fe-2S] iron-sulfur cluster biosynthesis; bis(guanylyl molybdopterin) cofactor sulfurylation; platensimycin biosynthesis; protein SAMPylation and SAMP-mediated thiolation; sulfur oxidation IV (intracellular sulfur); tRNA-uridine 2-thiolation (cytoplasmic); tRNA-uridine 2-thiolation (mammalian mitochondria); tRNA-uridine 2-thiolation (yeast mitochondria); tRNA-uridine 2-thiolation and selenation (bacteria); thiazole component of thiamine diphosphate biosynthesis I; thiosulfate oxidation II (via tetrathionate)